Peptidoglycan biosynthesis in Clostridium botulinum (strain Kyoto / Type A2)

Class: Cell wall biogenesis

Member: D-alanine--D-alanine ligase, gene ddl (CLM_0535), UniProt C1FSC4, EC 6.3.2.4
  2 D-alanine + ATP = D-alanyl-D-alanine + ADP + phosphate + H(+) [RHEA:11224]
  Cofactors: Mg(2+), Mn(2+)
  Location: Cytoplasm
  Function: Cell wall formation.
  Evidence for the pathway: by sequence model
Member: UDP-N-acetylenolpyruvoylglucosamine reductase, gene murB (CLM_3840), UniProt C1FMJ6, EC 1.3.1.98
  UDP-N-acetyl-alpha-D-muramate + NADP(+) = UDP-N-acetyl-3-O-(1-carboxyvinyl)-alpha-D-glucosamine + NADPH + H(+) [RHEA:12248]
  Cofactors: FAD
  Location: Cytoplasm
  Evidence for the pathway: by sequence model
Member: UDP-N-acetylmuramate--L-alanine ligase, gene murC (CLM_4040), UniProt C1FNF4, EC 6.3.2.8
  UDP-N-acetyl-alpha-D-muramate + L-alanine + ATP = UDP-N-acetyl-alpha-D-muramoyl-L-alanine + ADP + phosphate + H(+) [RHEA:23372]
  Location: Cytoplasm
  Function: Cell wall formation.
  Evidence for the pathway: by sequence model
Member: UDP-N-acetylmuramoylalanine--D-glutamate ligase, gene murD (CLM_4002), UniProt C1FNC3, EC 6.3.2.9
  UDP-N-acetyl-alpha-D-muramoyl-L-alanine + D-glutamate + ATP = UDP-N-acetyl-alpha-D-muramoyl-L-alanyl-D-glutamate + ADP + phosphate + H(+) [RHEA:16429]
  Location: Cytoplasm
  Function: Cell wall formation. Catalyzes the addition of glutamate to the nucleotide precursor UDP-N-acetylmuramoyl-L-alanine (UMA).
  Evidence for the pathway: by sequence model
Member: UDP-N-acetylglucosamine--N-acetylmuramyl-(pentapeptide) pyrophosphoryl-undecaprenol N-acetylglucosamine transferase, gene murG (CLM_3127), UniProt C1FUF9, EC 2.4.1.227
  di-trans,octa-cis-undecaprenyl diphospho-N-acetyl-alpha-D-muramoyl-L-alanyl-D-glutamyl-meso-2,6-diaminopimeloyl-D-alanyl-D-alanine + UDP-N-acetyl-alpha-D-glucosamine = di-trans,octa-cis-undecaprenyl diphospho-[N-acetyl-alpha-D-glucosaminyl-(1->4)]-N-acetyl-alpha-D-muramoyl-L-alanyl-D-glutamyl-meso-2,6-diaminopimeloyl-D-alanyl-D-alanine + UDP + H(+) [RHEA:31227]
  Location: Cell membrane; Peripheral membrane protein; Cytoplasmic side
  Evidence for the pathway: by sequence model
Member: Glutamate racemase, gene murI (CLM_4055), UniProt C1FNG8, EC 5.1.1.3
  L-glutamate = D-glutamate [RHEA:12813]
  Evidence for the pathway: by sequence model
